# alcohol dehydrogenase 4
KEGG ortholog K13980
Symbol: ADH4
EC: 1.1.1.1

Reactions catalysed
  Primary alcohol + NAD+ <=> Aldehyde + NADH + H+ (R00623)
  Ethanol + NAD+ <=> Acetaldehyde + NADH + H+ (R00754)
  Retinol + NAD+ <=> Retinal + NADH + H+ (R02124)
  3,4-Dihydroxyphenylethyleneglycol + NAD+ <=> 3,4-Dihydroxymandelaldehyde + NADH + H+ (R04880)
  Chloral hydrate + NADH + H+ <=> Trichloroethanol + NAD+ + H2O (R07105)
  Aldophosphamide + NADH + H+ <=> Alcophosphamide + NAD+ (R08281)
  2-Phenyl-1,3-propanediol monocarbamate + NAD+ <=> 3-Carbamoyl-2-phenylpropionaldehyde + NADH + H+ (R08306)
  4-Hydroxy-5-phenyltetrahydro-1,3-oxazin-2-one + NAD+ <=> 5-Phenyl-1,3-oxazinane-2,4-dione + NADH + H+ (R08310)

Pathways
  Glycolysis / Gluconeogenesis (map00010)
  Fatty acid degradation (map00071)
  Tyrosine metabolism (map00350)
  Pyruvate metabolism (map00620)
  Retinol metabolism (map00830)
  Metabolism of xenobiotics by cytochrome P450 (map00980)
  Drug metabolism - cytochrome P450 (map00982)
  Metabolic pathways (map01100)
  Alcoholic liver disease (map04936)

Functional classification
  Enzymes > 1. Oxidoreductases > 1.1  Acting on the CH-OH group of donors > 1.1.1  With NAD+ or NADP+ as acceptor > 1.1.1.1  alcohol dehydrogenase

Genes in model organisms
  Homo sapiens (human): ADH4
  Mus musculus (house mouse): Adh4
  Rattus norvegicus (rat): Adh4

References
  von Bahr-Lindstrom H et al. Cloning and characterization of the human ADH4 gene. Gene 103:269-74 (1991) PMID:1889753
